MNXR206964: reaction in the MetaNetX namespace

Reaction: (9Z,12Z,15Z,18Z)-Tetracosa-9,12,15,18-tetraenoylcarnitine (MNXM1505110) [side 1] = (9Z,12Z,15Z,18Z)-Tetracosa-9,12,15,18-tetraenoylcarnitine (MNXM1505110) [side 2]
Mass and charge balanced. Transport between compartments.
Compounds:
- (9Z,12Z,15Z,18Z)-Tetracosa-9,12,15,18-tetraenoylcarnitine (MNXM1505110; hmdb:HMDB0241634), C31H53NO4, charge 0, SMILES CCCCCC=CCC=CCC=CCC=CCCCCCCCC(=O)OC(CC(=O)[O-])C[N+](C)(C)C

The same reaction in each source database:
- VMH TETTET6CRNt: Tetracosatetraenoyl carnitine [cytosol] => Tetracosatetraenoyl carnitine [mitochondrion]
